Organism: Homo sapiens

Regulation collected from pathway and interaction resources:
- Binding partners, no direction known: CGGBP1 [HINT, HuRI, IntAct; PMID 33961781, 32296183]

Intercellular roles and location: intracellular

Target: MRM1
Identifier: Q6IN84
Protein name: rRNA methyltransferase 1, mitochondrial